A KEGG ortholog group

## Pathways
- Toll and Imd signaling pathway (map04624)

Name of this ortholog: gram-negative bacteria-binding protein 1
KEGG ortholog K20697
Symbol: GNBP1

## Genes in model organisms
- Drosophila melanogaster (fruit fly): GNBP1

## Cross-references
- GO: 0001530 0001872
- CAZy: CBM39 GH16

## References
- Kim YS et al. Gram-negative bacteria-binding protein, a pattern recognition receptor for lipopolysaccharide and beta-1,3-glucan that mediates the signaling for the induction of innate immune genes in Drosophila melanogaster cells. J Biol Chem 275:32721-7 (2000) doi:10.1074/jbc.M003934200
